Caption: Metabolites significantly associated (p value < 0.05) with prenatal urinary tobacco exposure biomarkers and early birth are in boxes with positive associations represented in red and negative associations represented in blue. Metabolic pathways significantly associated with prenatal urinary tobacco exposure biomarkers and/or early birth are represented in circles colored by category. * denotes individual metabolites associated with all prenatal tobacco exposure biomarkers and early birth outcomes. ** denotes the metabolic pathway significantly associated with all prenatal tobacco exposure biomarkers and early birth outcomes. ARA arachidonic acid, DGLA dihomo-gamma-linolenic acid, L-DOPA 3,4-dihydroxyphenylalanine, ETC electron transport chain, FADH2 flavin adenine dinucleotide, 5-HTP 5-hydroxytryptophan, LT leukotriene
Paper: Newborn metabolomic perturbations associated with prenatal tobacco smoke exposure and early birth. Paula-Dene C. Nesbeth, et al. Commun Med (Lond). 2026;6(NA). PMC13230697, F3
Pathway figure: Summary of key significant metabolites and metabolic pathways in newborn DBS associated with prenatal tobacco exposure biomarkers and early birth outcomes
